Category: IFI6/IFI27
Organism: Homo sapiens
Source: UniProt family, family

Members (4):
- IFI27, IFI27L1, IFI27L2, IFI6